Reaction: H2O + Succinyl-Arg-Arg-Nle-Ile-Lys-Ala-Ser-Glu-Pro-Pro-NH2 <-> Ser-Glu-Pro-Pro-NH2 + Succinyl-Arg-Arg-Nle-Ile-Lys-Ala- (SABIO-RK)

Human herpesvirus 6: Serine endopeptidases (EC 3.4.21).
  Succinyl-Arg-Arg-Nle-Ile-Lys-Ala-Ser-Glu-Pro-Pro-NH2 + H2O => Succinyl-Arg-Arg-Nle-Ile-Lys-Ala- + Ser-Glu-Pro-Pro-NH2; recombinant; pH 8.5, 21 °C; kcat/Km(Succinyl-Arg-Arg-Nle-Ile-Lys-Ala-Ser-Glu-Pro-Pro-NH2) 5 M^-1 s^-1, Km(Succinyl-Arg-Arg-Nle-Ile-Lys-Ala-Ser-Glu-Pro-Pro-NH2) 0.0038 M, kcat 0.02 s^-1